Regulon: Zur regulon
Species: Neisseria meningitidis MC58
Database: CollecTF
Regulator gene: Q9JZ70

Activated targets (2):
- NMB0546: site TGTTATAATATAACA at NC_003112.2:571725-571739, DNA-array expression analysis, EMSA, Motif-discovery, Multiple sequence alignment (MSA), qRT-PCR [RNA], PMID 23043002
- NMB0577: site TATAGTGGATTAACA at NC_003112.2:605231-605245, DNA-array expression analysis, Motif-discovery, Multiple sequence alignment (MSA), qRT-PCR [RNA], PMID 23043002

Repressed targets (11):
- NMB1475: site TGTTATAACATAACA at NC_003112.2:1525244-1525258, DNA-array expression analysis, EMSA, Motif-discovery, Multiple sequence alignment (MSA), qRT-PCR [RNA], PMID 23043002
- NMB0964: site TGTTATATAATAACA at NC_003112.2:985570-985584, DNA-array expression analysis, EMSA, Motif-discovery, Multiple sequence alignment (MSA), qRT-PCR [RNA], PMID 23043002
- NMB0942: site TGTTATGTTATAACA at NC_003112.2:956088-956102, DNA-array expression analysis, Motif-discovery, Multiple sequence alignment (MSA), qRT-PCR [RNA], PMID 23043002
- NMB0586: site TGTTTTACCATAACA at NC_003112.2:619244-619258, DNA-array expression analysis, Motif-discovery, Multiple sequence alignment (MSA), qRT-PCR [RNA], PMID 23043002
- NMB0317: site TATAATGGATTAACA at NC_003112.2:329440-329454, DNA-array expression analysis, Motif-discovery, Multiple sequence alignment (MSA), qRT-PCR [RNA], PMID 23043002
- NMB0588: site CGTTATACAGTATCA at NC_003112.2:621074-621088, DNA-array expression analysis, Motif-discovery, Multiple sequence alignment (MSA), qRT-PCR [RNA], PMID 23043002
- NMB0525: site CGATATGTCAAACCA at NC_003112.2:546269-546283, DNA-array expression analysis, Motif-discovery, Multiple sequence alignment (MSA), qRT-PCR [RNA], PMID 23043002
- NMB0817: site AGGTCTATAATGCCA at NC_003112.2:841961-841975, DNA-array expression analysis, Motif-discovery, Multiple sequence alignment (MSA), qRT-PCR [RNA], PMID 23043002
- NMB0820: site TGTAATCCATTTGCA at NC_003112.2:843458-843472, DNA-array expression analysis, Motif-discovery, Multiple sequence alignment (MSA), qRT-PCR [RNA], PMID 23043002
- NMB0819: site ATACACTTTTTAACA at NC_003112.2:842781-842795, DNA-array expression analysis, Motif-discovery, Multiple sequence alignment (MSA), qRT-PCR [RNA], PMID 23043002
- NMB1497: site TGTTACGCTATATCA at NC_003112.2:1543319-1543333, DNA-array expression analysis, Motif-discovery, Multiple sequence alignment (MSA), qRT-PCR [RNA], PMID 23043002
